megalomicin A, megalomicin B, megalomicin C1, megalomicin C2 biosynthetic gene cluster from Micromonospora megalomicea subsp. nigra (MIBiG BGC0000092)

Organism: Micromonospora megalomicea subsp. nigra (NCBI taxon 136926)
Biosynthetic class: PKS
Locus: AF263245.1
Annotation: completeness unknown, quality questionable.

Compounds
- megalomicin A: C44H80N2O15, 876.5559 Da; SMILES CC[C@@H]1[C@@]([C@@H]([C@H](C(=O)[C@@H](C[C@@]([C@@H]([C@H]([C@@H]([C@H](C(=O)O1)C)O[C@H]2C[C@@]([C@H]([C@@H](O2)C)O)(C)O)C)O[C@H]3[C@@H]([C@H](C[C@H](O3)C)N(C)C)O)(C)O[C@H]4C[C@H]([C@H]([C@@H](O4)C)O)N(C)C)C)C)O)(C)O; bioactivity: antibacterial; database ids pubchem:31864
- megalomicin B: C46H82N2O16, 918.5664 Da; SMILES CC[C@@H]1[C@@]([C@@H]([C@H](C(=O)[C@@H](C[C@@]([C@@H]([C@H]([C@@H]([C@H](C(=O)O1)C)O[C@H]2C[C@@]([C@H]([C@@H](O2)C)OC(=O)C)(C)O)C)O[C@H]3[C@@H]([C@H](C[C@H](O3)C)N(C)C)O)(C)O[C@H]4C[C@H]([C@H]([C@@H](O4)C)O)N(C)C)C)C)O)(C)O; bioactivity: antibacterial; database ids pubchem:443561
- megalomicin C1: C48H84N2O17, 960.5770 Da; SMILES CC[C@@H]1[C@@]([C@@H]([C@H](C(=O)[C@@H](C[C@@]([C@@H]([C@H]([C@@H]([C@H](C(=O)O1)C)O[C@H]2C[C@@]([C@H]([C@@H](O2)C)OC(=O)C)(C)OC(=O)C)C)O[C@H]3[C@@H]([C@H](C[C@H](O3)C)N(C)C)O)(C)O[C@H]4C[C@H]([C@H]([C@@H](O4)C)O)N(C)C)C)C)O)(C)O; bioactivity: antibacterial; database ids pubchem:443562
- megalomicin C2: C49H86N2O17, 974.5926 Da; SMILES CC[C@@H]1[C@@]([C@@H]([C@H](C(=O)[C@@H](C[C@@]([C@@H]([C@H]([C@@H]([C@H](C(=O)O1)C)O[C@H]2C[C@@]([C@H]([C@@H](O2)C)OC(=O)CC)(C)OC(=O)C)C)O[C@H]3[C@@H]([C@H](C[C@H](O3)C)N(C)C)O)(C)O[C@H]4C[C@H]([C@H]([C@@H](O4)C)O)N(C)C)C)C)O)(C)O; bioactivity: antibacterial; database ids pubchem:443563

Genes, in cluster order
- megT (AAG13906.1; 48 aa, - strand): TDP-4-keto-6-deoxyglucose-2,3-dehydratase
- megDVI (AAG13907.1; 377 aa, + strand): TDP-4-keto-6-deoxyhexose 3,4-isomerase. predicted role: biosynthetic, additional; domains p450
- megDI (AAG13908.1; 436 aa, + strand): TDP-megosamine glycosyltransferase. predicted role: biosynthetic, additional; domains MGT
- megY (AAG13909.1; 390 aa, + strand): mycarose O-acyltransferase. predicted role: biosynthetic, additional
- megDII (AAG13910.1; 374 aa, + strand): TDP-3-keto-6-deoxyhexose 3-aminotransaminase. predicted role: biosynthetic, additional; domain order Aminotran_5
- megDIII (AAG13912.1; 257 aa, + strand): daunosaminyl-N,N-dimethyltransferase. predicted role: biosynthetic, additional
- megDIV (AAG13911.1; 201 aa, + strand): TDP-4-keto-6-deoxyhexose 3,5-epimerase. predicted role: biosynthetic, additional; domains dTDP_sugar_isom
- megDV (AAG13913.1; 328 aa, + strand): TDP-4-keto-6-deoxyhexose 4-ketoreductase. predicted role: biosynthetic, additional; domains RmlD_sub_bind
- megDVII (AAG13914.1; 330 aa, - strand): TDP-4-keto-6-deoxyhexose 2,3-reductase. predicted role: biosynthetic, additional
- megBV (AAG13915.1; 417 aa, - strand): TDP-mycarose glycosyltransferase. predicted role: biosynthetic, additional; domains MGT
- megBIV (AAG13916.1; 313 aa, - strand): TDP-4-keto-6-deoxyhexose 4-ketoreductase. predicted role: biosynthetic, additional; domain order NAD_binding_4
- megAI (AAG13917.1; 3546 aa, + strand): megalomicin 6-deoxyerythronolide B synthase 1. predicted role: biosynthetic; domain order PKS_AT - ACP - PKS_KS(Modular-KS) - PKS_AT - PKS_KR - ACP - PKS_KS(Modular-KS) - PKS_AT - PKS_KR - PKS_PP - PKS_Docking_Cterm
- megAII (AAG13918.1; 3562 aa, + strand): megalomicin 6-deoxyerythronolide B synthase 2. predicted role: biosynthetic; domain order PKS_Docking_Nterm - PKS_KS(Modular-KS) - PKS_AT - PKS_KR - ACP - PKS_KS(Modular-KS) - PKS_AT - PKS_DH - PKS_ER - PKS_KR - ACP - PKS_Docking_Cterm
- megAIII (AAG13919.1; 3201 aa, + strand): megalomicin 6-deoxyerythronolide B synthase 3. predicted role: biosynthetic; domain order PKS_Docking_Nterm - PKS_KS(Modular-KS) - PKS_AT - PKS_KR - PKS_PP - PKS_KS(Modular-KS) - PKS_AT - PKS_KR - ACP - Thioesterase
- megCII (AAG13920.1; 358 aa, + strand): TDP-4-keto-6-deoxyglucose 3,4-isomerase. predicted role: biosynthetic, additional; domains p450
- megCIII (AAG13921.1; 422 aa, + strand): TDP-desosamine glycosyltransferase. predicted role: biosynthetic, additional; domains MGT
- megBII (AAG13922.1; 323 aa, + strand): TDP-4-keto-6-deoxyglucose 2,3 dehydratase. predicted role: biosynthetic, additional
- megH (AAG13923.1; 247 aa, - strand): TEII. predicted role: biosynthetic, additional; domain order Thioesterase
- megF (AAG13924.1; 189 aa, - strand): C-6 hydroxylase. predicted role: biosynthetic, additional; domains p450

References: PMID 10972798